guanine nucleotide-binding protein G(I)/G(S)/G(O) subunit gamma-7
KEGG ortholog K04543
Symbol: GNG7

Pathways
  Ras signaling pathway (map04014)
  Chemokine signaling pathway (map04062)
  Hormone signaling (map04081)
  Neuroactive ligand signaling (map04082)
  PI3K-Akt signaling pathway (map04151)
  Apelin signaling pathway (map04371)
  Circadian entrainment (map04713)
  Retrograde endocannabinoid signaling (map04723)
  Glutamatergic synapse (map04724)
  Cholinergic synapse (map04725)
  Serotonergic synapse (map04726)
  GABAergic synapse (map04727)
  Dopaminergic synapse (map04728)
  Olfactory transduction (map04740)
  map04900 (map04900)
  Relaxin signaling pathway (map04926)
  Morphine addiction (map05032)
  Alcoholism (map05034)
  Human cytomegalovirus infection (map05163)
  Kaposi sarcoma-associated herpesvirus infection (map05167)
  Human immunodeficiency virus 1 infection (map05170)
  Pathways in cancer (map05200)

Functional classification
  KEGG Orthology (KO) > Brite Hierarchies > Protein families: signaling and cellular processes > Exosome
  KEGG Orthology (KO) > Brite Hierarchies > Protein families: signaling and cellular processes > GTP-binding proteins
  Exosome > Exosomal proteins > Exosomal proteins of haemopoietic cells  (B-cell, T-cell, DC-cell, reticulocyte, and mast cell)
  Exosome > Exosomal proteins > Exosomal proteins of other body fluids (saliva and urine)
  GTP-binding proteins > Heterotrimeric G-proteins > Gamma Subunits > Gamma [OT]

Genes in model organisms
  Homo sapiens (human): GNG7
  Mus musculus (house mouse): Gng7
  Rattus norvegicus (rat): Gng7
  Danio rerio (zebrafish): gng7

References
  Shibata K et al. Identification and cloning of human G-protein gamma 7, down-regulated in pancreatic cancer. Biochem Biophys Res Commun 246:205-9 (1998) PMID:9600093
